L-tryptophan biosynthesis in Streptococcus pneumoniae (strain 70585)

Class: Amino-acid biosynthesis

Sub-pathway: L-tryptophan from chorismate
Step 2 of 5: Anthranilate phosphoribosyltransferase, gene trpD (SP70585_1876), UniProt C1C969, EC 2.4.2.18
  N-(5-phospho-beta-D-ribosyl)anthranilate + diphosphate = 5-phospho-alpha-D-ribose 1-diphosphate + anthranilate [RHEA:11768]
  Cofactors: Mg(2+)
  Evidence for the pathway: by sequence model
Step 3 of 5: N-(5'-phosphoribosyl)anthranilate isomerase, gene trpF (SP70585_1874), UniProt C1C967, EC 5.3.1.24
  N-(5-phospho-beta-D-ribosyl)anthranilate = 1-(2-carboxyphenylamino)-1-deoxy-D-ribulose 5-phosphate [RHEA:21540]
  Evidence for the pathway: by sequence model
Step 4 of 5: Indole-3-glycerol phosphate synthase, gene trpC (SP70585_1875), UniProt C1C968, EC 4.1.1.48
  1-(2-carboxyphenylamino)-1-deoxy-D-ribulose 5-phosphate + H(+) = (1S,2R)-1-C-(indol-3-yl)glycerol 3-phosphate + CO2 + H2O [RHEA:23476]
  Evidence for the pathway: by sequence model
Step 5 of 5: Tryptophan synthase alpha chain, gene trpA (SP70585_1872), UniProt C1C965, EC 4.2.1.20
  (1S,2R)-1-C-(indol-3-yl)glycerol 3-phosphate + L-serine = D-glyceraldehyde 3-phosphate + L-tryptophan + H2O [RHEA:10532]
  Evidence for the pathway: by sequence model
Step 5 of 5: Tryptophan synthase beta chain, gene trpB (SP70585_1873), UniProt C1C966, EC 4.2.1.20
  (1S,2R)-1-C-(indol-3-yl)glycerol 3-phosphate + L-serine = D-glyceraldehyde 3-phosphate + L-tryptophan + H2O [RHEA:10532]
  Cofactors: pyridoxal 5'-phosphate
  Function: The beta subunit is responsible for the synthesis of L-tryptophan from indole and L-serine.
  Evidence for the pathway: by sequence model
